Organism: Homo sapiens

Regulation collected from pathway and interaction resources:
AKT1S1+DEPTOR+MLST8+MTOR+RPTOR complex activates [this gene product] [SIGNOR; PMID 32034158]
ATM (Serine-protein kinase ATM) acts on [this gene product] [SPIKE; PMID 17525332]
MTOR (Serine/threonine-protein kinase mTOR) acts on [this gene product] [REACH, SIGNOR, Sparser; PMID 32034158]
USF1 (Upstream stimulatory factor 1) activates [this gene product] [SIGNOR; PMID 32034158]
AR (Androgen receptor) regulates transcription of [this gene product] [HTRIdb; PMID 20610535]
FOXP3 (Forkhead box protein P3) regulates transcription of [this gene product] [HTRIdb; PMID 20554955]
POU5F1 (POU domain, class 5, transcription factor 1) induces transcription of [this gene product] [ExTRI, GEREDB, HOCOMOCO, NTNU.Curated, ReMap, DoRothEA confidence C; PMID 17549425]
Phosphorylation at Thr505 by DEPTOR [REACH, SIGNOR, Sparser; PMID 32034158]; MLST8 [REACH, SIGNOR, Sparser; PMID 32034158]; RPTOR [REACH, SIGNOR, Sparser; PMID 32034158]; AKT1S1 [REACH, SIGNOR, Sparser; PMID 32034158]; MTOR [REACH, SIGNOR, Sparser; PMID 32034158]
Binding partners, no direction known: AR [HPRD, IntAct, Lit-BM-17, SPIKE; PMID 17353003]

Intercellular roles and location: intracellular, receptor

Target: JMJD1C
Identifier: Q15652
Protein name: Jumonji domain-containing protein 1C